Reaction: chlorophyllide a (MNXM1108183) + NADP(+) (MNXM5) = H(+) (MNXM1) + NADPH (MNXM738702) + protochlorophyllide (MNXM738915)
Mass and charge balanced.
Compounds:
- chlorophyllide a (MNXM1108183; chebi:16900), C35H34MgN4O5, charge 0, SMILES C=CC1=C2C=C3C(C)=C(CC)C4=[N+]3[Mg-2]35N2C(=C1C)C=C1[C@@H](C)[C@H](CCC(=O)O)C(=[N+]13)C1=C2C(=C(C)C(=C4)N25)C(=O)[C@@H]1C(=O)OC
- NADP(+) (MNXM5; chebi:58349), C21H25N7O17P3, charge -3, SMILES NC(=O)C1=CC=C[N+]([C@@H]2O[C@H](COP(=O)([O-])OP(=O)([O-])OC[C@H]3O[C@@H](N4C=NC5=C4N=CN=C5N)[C@H](OP(=O)([O-])[O-])[C@@H]3O)[C@@H](O)[C@H]2O)=C1
- H(+) (MNXM1; mnx:PROTON), H, charge 1, SMILES [H+]
- NADPH (MNXM738702; chebi:57783), C21H26N7O17P3, charge -4, SMILES NC(=O)C1=CN([C@@H]2O[C@H](COP(=O)([O-])OP(=O)([O-])OC[C@H]3O[C@@H](N4C=NC5=C4N=CN=C5N)[C@H](OP(=O)([O-])[O-])[C@@H]3O)[C@@H](O)[C@H]2O)C=CC1
- protochlorophyllide (MNXM738915; chebi:16673), C35H32MgN4O5, charge 0, SMILES C=CC1=C(C)C2=CC3=[N+]4C(=C5C6=C(C(=O)[C@@H]5C(=O)OC)C(C)=C5C=C7C(CC)=C(C)C8=[N+]7[Mg-2]4(N2C1=C8)N56)C(CCC(=O)O)=C3C

The same reaction in each source database:
- KEGG: Chlorophyllide + NADP+ <=> Protochlorophyllide + NADPH + H+
- SABIO-RK: NADP+ + Chlorophyllide a = H+ + NADPH + Protochlorophyllide

Names: chlorophyllide-a:NADP+ 7,8-oxidoreductase; protochlorophyllide reductase
EC numbers: 1.3.1.33 (protochlorophyllide reductase)
Source identifiers: KEGG R03845, SABIO-RK 3597
MetaNetX MNXR148407
